# C1a-C1b:*-N1b:C4a-C1b; C4a-C1b:*-*:C1a+O4a-C1b+O1a
KEGG reaction class RC01347 (atom-type changes at the reaction centre, the different atoms and the matched atoms)

Substrate-product pairs
Acetaldehyde / Diethanolamine

Reactions
Ethanolamine + Acetaldehyde <=> Diethanolamine (R05381)

Pathways
Glycerophospholipid metabolism (rn00564)
